Organism: Neurospora crassa (strain ATCC 24698 / 74-OR23-1A / CBS 708.71 / DSM 1257 / FGSC 987)

Sub-pathway: L-proline from L-glutamate 5-semialdehyde
Step 1 of 1: Pyrroline-5-carboxylate reductase, gene pro-1, UniProt Q12641, EC 1.5.1.2
  L-proline + NADP(+) = (S)-1-pyrroline-5-carboxylate + NADPH + 2 H(+) [RHEA:14109]
  L-proline + NAD(+) = (S)-1-pyrroline-5-carboxylate + NADH + 2 H(+) [RHEA:14105]

Pathway: L-proline biosynthesis (amino-acid biosynthesis) in Neurospora crassa (strain ATCC 24698 / 74-OR23-1A / CBS 708.71 / DSM 1257 / FGSC 987).
